Text mining of the figure suggests these Homo sapiens genes: LBP, TLR2, TLR6, CD14, TLR5, TOLLIP, TIRAP, MYD88, CTSK, TLR9, TLR3, FADD, TRAF6, TRAF3, TAB2, IRF7, IRF3, TNF, CD40

Caption: KEGG analysis depicting biochemical pathway involved in CD14 molecules.
Paper: Ovine CD14- an Immune Response Gene Has a Role Against Gastrointestinal Nematode Haemonchus contortus—A Novel Report. Kavita Rawat, et al. Front Immunol. 2021;12:664877. PMC8324245, F7
Pathway figure: Ovine CD14- an Immune Response Gene Has a Role Against Gastrointestinal Nematode Haemonchus contortus—A Novel Report
